CD59: pathway-derived functional interactions
Reactome functional interaction network. Organism: Homo sapiens.

CD59 is acted on by [catalysis] CSNK1D.
CD59 is functionally linked, without direction, to [same complex, same reaction] TRAPPC2B.
CD59 is functionally linked, without direction, to [same complex, shared input] ACTR10, ACTR1A, ANK1, ANK2, ANK3, ARCN1, ARF4, ARFGAP1, ARFGAP2, ARFGAP3, BET1, BET1L, C5, C6, C7, C8A, C8B, C8G, C9, CAPZA1, CAPZA2, CAPZA3, CAPZB, COG1, COG2, COG3, COG4, COG5, COG6, COG7, COG8, COPA, COPB1, COPB2, COPE, COPG1, COPG2, COPZ1, COPZ2, DCTN1, DCTN2, DCTN3, DCTN4, DCTN5, DCTN6, DYNC1H1, DYNC1I1, DYNC1I2, DYNC1LI1, DYNC1LI2, DYNLL1, DYNLL2, GBF1, GOLGA2, GOLGB1, GORASP1, GOSR1, GOSR2, RAB1A, RAB1B, SAR1B, SEC13, SEC16A, SEC16B, SEC22B, SEC23A, SEC23IP, SEC24A, SEC24B, SEC24C, SEC24D, SEC31A, SPTA1, SPTAN1, SPTB, SPTBN1, SPTBN2, SPTBN4, SPTBN5, STX5, TFG, TMED10, TMED2, TMED3, TMED7, TMED9, TMEM115, TRAPPC1, TRAPPC10, TRAPPC2L, TRAPPC3, TRAPPC4, TRAPPC5, TRAPPC6A, TRAPPC6B, TRAPPC9, USO1, YKT6.
CD59 is functionally linked, without direction, to [shared input] SCFD1.